Reaction: dTDP-beta-L-rhamnose (MNXM1106112) + 8-Demethyltetracenomycin C (MNXM1372393) = 8-demethyl-8-alpha-L-rhamnosyl-tetracenomycin C (MNXM1368163) + dTDP (MNXM152) + H(+) (MNXM1)
Mass and charge balanced.
Compounds:
- dTDP-beta-L-rhamnose (MNXM1106112; chebi:57510), C16H24N2O15P2, charge -2, SMILES CC1=CN([C@H]2C[C@H](O)[C@@H](COP(=O)([O-])OP(=O)([O-])O[C@H]3O[C@@H](C)[C@H](O)[C@@H](O)[C@H]3O)O2)C(=O)NC1=O
- 8-Demethyltetracenomycin C (MNXM1372393; seedM:cpd09132), C22H18O11, charge 0, SMILES COC(=O)C1=C(O)C=C2C=C3C(=O)[C@@]4(O)C(=O)C(OC)CC(=O)[C@@]4(O)C(=O)C3=C(O)C2=C1C
- 8-demethyl-8-alpha-L-rhamnosyl-tetracenomycin C (MNXM1368163; seedM:cpd35936), C28H28O15, charge 0, SMILES COC(=O)C1=C(O[C@@H]2O[C@@H](C)[C@H](O)[C@@H](O)[C@H]2O)C=C2C=C3C(=O)[C@@]4(O)C(=O)C(OC)CC(=O)[C@@]4(O)C(=O)C3=C(O)C2=C1C
- dTDP (MNXM152; chebi:58369), C10H13N2O11P2, charge -3, SMILES CC1=CN([C@H]2C[C@H](O)[C@@H](COP(=O)([O-])OP(=O)([O-])[O-])O2)C(=O)NC1=O
- H(+) (MNXM1; mnx:PROTON), H, charge 1, SMILES [H+]

The same reaction in each source database:
- ModelSEED: dTDP-rhamnose + 8-Demethyltetracenomycin C = dTDP + 8-demethyl-8-alpha-L-rhamnosyl-tetracenomycin C

Names: 8-demethyltetracenomycin C L-rhamnosyltransferase
EC numbers: 2.4.1.331 (8-demethyltetracenomycin C L-rhamnosyltransferase)
Source identifiers: ModelSEED rxn42986
MetaNetX MNXR196402
